phosphoribosylaminoimidazolecarboxamide formyltransferase (EC 2.1.2.3): catalytic mechanism

The enzyme AITC is bifunctional being involved in the production of IMP, the final product of the de novo purine synthesis pathway.. The catalytic centre described here catalyses the first step in AIRC activity, the formylation of AICAR to form 5-formyl AICAR which can then be cyclised by the second catalytic centre. The enzyme shows a high degree of sequence conservation among organisms from E.coli to man, but does not show homology to other formyl transferases, suggesting that the bifunctionality has evolved from one gene rather than two.
Reference protein: Bifunctional purine biosynthesis protein ATIC, ATIC (P31939) of Homo sapiens (Human)
Reaction: 5-amino-1-(5-phospho-D-ribosyl)imidazole-4-carboxamide(2-) (CHEBI:58475) + 10-formyltetrahydrofolate(2-) (CHEBI:57454) => (6S)-5,6,7,8-tetrahydrofolate(2-) (CHEBI:57453) + 5-formamido-1-(5-phospho-D-ribosyl)imidazole-4-carboxamide(2-) (CHEBI:58467)

Catalytic residues:
- Lys266 (Lys266 in PDB 1p4r chain A, CATH 3.40.140.20): electrostatic stabiliser, proton acceptor, proton donor, proton relay
- His267 (His267 in PDB 1p4r chain A, CATH 3.40.140.20): electrostatic stabiliser, proton acceptor, proton donor, proton relay
- His592 (His592 in PDB 1p4r chain B): electrostatic stabiliser, modifies pKa, proton acceptor, proton donor, proton relay
- Asn431 (Asn431 in PDB 1p4r chain B, CATH 3.40.140.20): electrostatic stabiliser, modifies pKa

Mechanism proposal 1 (rating 3 of 3): The cofactor which supplies the formyl group is N10-formyl-tetrahydrofolate (10-f-THF). During the reaction nucleophilic attack by the amino group of AICAR, facilitated by deprotonation by His 267, forms a tetrahedral intermediate, stabilised by Lys 266 and Asn 431. This collapses following protonation of the cofactor by Lys 266 to release the product. His 267 is activated towards its role as a general base by Asn 431 and His 593.
Step 1. Solvent deprotoantes His592 which triggers the subsequent deprotonation of His267 and the substrate amine group. The amine then attacks the aldehyde group of 10-f-THF.
Step 2. The tetrahedral intermediate collapses to form the product and the cofactor is protonated by Lys266. The native state of the enzyme is regenerated.
Chemical components: bimolecular nucleophilic addition, native state of enzyme regenerated, overall product formed, proton relay, intermediate collapse, overall reactant used, elimination (not covered by the Ingold mechanisms), proton transfer
References: Structural Insights into the Avian AICAR Transformylase Mechanism† (PMID:12501179); Crystal Structures of Human Bifunctional Enzyme Aminoimidazole-4-carboxamide Ribonucleotide Transformylase/IMP Cyclohydrolase in Complex with Potent Sulfonyl-containing Antifolates (PMID:14966129); Evaluation of the Catalytic Mechanism of AICAR Transformylase by pH-Dependent Kinetics, Mutagenesis, and Quantum Chemical Calculations (PMID:11457277)
